Relations of Homo sapiens F8 in Comparative Toxicogenomics Database, through Pathway Commons
Gene-to-gene relations here were derived automatically, often by joining two papers through a shared chemical. They need not mean that one gene acts on the other.

F8 has its expression controlled by NOG [PMID 27188386].
F8 has its state changed by ADRA1A [PMID 11513607, 20030735]; ADRA1B [PMID 11513607, 20030735]; ADRA1D [PMID 11513607, 20030735]; ADRA2A [PMID 11513607, 20030735]; ADRA2B [PMID 11513607, 20030735]; ADRA2C [PMID 11513607, 20030735]; AGT [PMID 11513607, 18331727]; AKT1 [PMID 11513607, 16094411]; ATOX1 [PMID 11513607, 32278528]; ATP2B1 [PMID 8626656, 11513607, 14684146, 16452157, 17234811, 22047666]; ATP2B4 [PMID 11513607, 16452157]; ATP7A [PMID 11350187, 11513607, 14985339, 15467011, 15923132, 21336677 and 5 more]; ATP7B [PMID 11513607, 16549536, 24368744, 24522273, 32278528]; BDKRB1 [PMID 11513607]; BDKRB2 [PMID 11513607, 15363968, 17571167, 18054572]; C5 [PMID 11513607, 19284563, 19346296]; CASR [PMID 11513607, 17041782, 19781536, 21562303]; CAV3 [PMID 11513607, 21294223]; CCL11 [PMID 10984371, 11513607]; CCL13 [PMID 10984371, 11513607]; CCL2 [PMID 10984371, 11513607, 16771778]; CCL5 [PMID 10984371, 11513607]; CCL7 [PMID 10984371, 11513607]; CCR10 [PMID 11513607, 12055238]; CCR4 [PMID 11513607, 12055238].
F8 has its state changed by CCR8 [PMID 11513607, 12055238]; CCR9 [PMID 11513607, 12055238]; CD28 [PMID 11513607, 14607919]; CHRM1 [PMID 11513607, 12456425]; CHRNA7 [PMID 11513607, 21051662, 21715663]; CHRNB2 [PMID 11513607, 21715663]; CLDN3 [PMID 11513607, 23053666]; CLDN4 [PMID 11513607, 23053666]; CXCL10 [PMID 11513607, 25833952]; CXCL12 [PMID 10984371, 11513607, 11872090]; CXCL2 [PMID 11513607, 25833952]; CXCL5 [PMID 11513607, 25833952]; CXCL8 [PMID 10984371, 11298490, 11513607, 15748943, 25435355, 28238931]; CXCL9 [PMID 11513607, 12517959, 25833952]; CXCR1 [PMID 11298490, 11513607, 12055238]; CXCR2 [PMID 11298490, 11513607, 25833952]; CXCR3 [PMID 11513607, 12055238, 12517959, 25833952]; CXCR4 [PMID 11513607, 12055238]; CXCR5 [PMID 11513607, 12055238]; CYP2E1 [PMID 11513607, 19028543]; CYSLTR1 [PMID 8014876, 9934474, 10391245, 10462554, 10509933, 11093801 and 6 more]; CYSLTR2 [PMID 11093801, 11513607]; EDN1 [PMID 11513607, 19429182]; EGF [PMID 11513607, 11527950]; F2 [PMID 1569180, 1569181, 1851341, 1930190, 1973901, 2104766 and 25 more].
F8 has its state changed by F2RL1 [PMID 11513607, 16793902, 17571167]; F2RL3 [PMID 11513607, 16702038]; GPBAR1 [PMID 11513607, 23022524]; HCAR3 [PMID 11513607, 19237584]; HRH1 [PMID 2419744, 11238657, 11513607, 19443731, 32061592]; HRH4 [PMID 11181941, 11513607, 17507084]; HSPA1A [PMID 25435355, 31730894]; IFNG [PMID 11513607, 23747339, 26609140]; IL1B [PMID 11513607, 23747339]; ITPR1 [PMID 11513607, 17241155]; KCNN4 [PMID 11513607, 14985237]; KDR [PMID 11513607]; KNG1 [PMID 10535458, 11513607, 15363968, 18054572]; MTHFR [PMID 11513607, 24583748]; OR1D2 [PMID 11513607, 21454470]; P2RX3 [PMID 11513607, 12694404]; P2RX7 [PMID 11513607]; P2RY1 [PMID 11513607, 12694404]; P2RY2 [PMID 11513607]; P2RY4 [PMID 11513607, 12694404]; PAFAH1B1 [PMID 11513607, 15001556]; PDGFB [PMID 11513607, 19576918]; PKD1 [PMID 11513607, 15001556]; PKD2 [PMID 11513607, 15001556]; PLA2G1B [PMID 11513607, 15528384].
F8 has its state changed by PON2 [PMID 11513607, 16141008]; PRKCE [PMID 11513607, 16793902]; PRKD1 [PMID 11513607, 15471852]; PTGDR2 [PMID 11513607, 16256979]; PTGIR [PMID 11513607]; PTH [PMID 11513607, 16094769]; RYR1 [PMID 11513607, 16372898, 18719443, 19191329]; SCO1 [PMID 11513607, 21563821]; SCO2 [PMID 11513607, 21563821, 23345593]; SCT [PMID 1220513, 11513607]; SELENBP1 [PMID 11513607, 23720494]; SLC31A1 [PMID 11513607, 25594011, 32278528]; SLC31A2 [PMID 11513607, 24522273]; SMIM1 [PMID 11513607, 23720494]; SPHK1 [PMID 11513607]; STIM1 [PMID 11513607, 18439569]; TF [PMID 1375080, 2308257, 8782865, 15349964]; TGFA [PMID 9263032, 11513607, 11527950]; TGFB1 [PMID 11513607, 15703175]; TNF [PMID 11513607, 18704935, 23747339, 26609140]; TRPA1 [PMID 11513607, 17314320, 17684094, 19507004]; TRPC1 [PMID 11513607, 24953315]; TRPC6 [PMID 11513607, 11535132, 14551041, 21562303]; TRPM2 [PMID 11513607, 22036725]; TRPM7 [PMID 11513607, 19515901].
F8 has its state changed by TRPV1 [PMID 11513607, 11606325, 16597917, 17332266, 17508023, 19602228]; TRPV2 [PMID 11513607]; TRPV4 [PMID 11513607, 18355916]; TRPV5 [PMID 11513607, 23747339]; TRPV6 [PMID 11513607, 17292493, 19996302, 21146870, 30170189]; VEGFA [PMID 11513607, 14551041, 30524369].
F8 is affected by 17alpha-ethynylestradiol [PMID 11720199, 12618251]; 4,4'-sulfonyldiphenol [PMID 31601247]; 6alpha-methylprednisolone [PMID 20405515]; Aflatoxin B2 alpha [PMID 30157460]; Aluminum [PMID 15349964]; Arsenic Trioxide [PMID 15894607]; Ca ++ [PMID 11513607]; Copper [PMID 11513607]; N(alpha)-methyl-L-tryptophan [PMID 31054353]; aflatoxin B1 [PMID 27153756, 30157460]; all-trans-retinoic acid [PMID 15894607]; benzo[a]pyrene [PMID 25435355, 27901495, 30157460]; benzo[e]pyrene [PMID 30157460]; bisphenol A [PMID 31601247]; bisphenol F [PMID 31601247]; butanal [PMID 26079696]; cadmium atom [PMID 24376830]; cisplatin [PMID 27392435]; cyclosporin A [PMID 2859508, 20106945]; dioxygen [PMID 26516004]; dorsomorphin [PMID 27188386]; doxorubicin [PMID 29803840]; ethyl methanesulfonate [PMID 23649840]; formaldehyde [PMID 23649840]; fulvestrant [PMID 31601247].
F8 is affected by gestodene [PMID 11720199, 12618251]; glycine betaine [PMID 22973456]; gold molecular entity [PMID 34973136]; levonorgestrel [PMID 12618251]; methapyrilene [PMID 30157460]; methyl methanesulfonate [PMID 23649840]; methylmercury chloride [PMID 28001369]; norgestimate [PMID 12618251]; raloxifene hydrochloride [PMID 15850603, 16359964]; sodium dodecyl sulfate [PMID 31734321]; tamoxifen [PMID 15850603]; trichostatin A [PMID 24935251]; valproic acid [PMID 24935251, 27188386, 28001369, 29154799, 37505509].